MAT2B (Homo sapiens): relations recorded in Recon X
Pathway Commons derived these pairs by rule from the database's reactions. Any PMIDs belong to those reactions, and may not test the pair.

MAT2B catalyses a step that follows the step catalysed by ACY1 [PMID 9518469]; BHMT [PMID 8798461, 9175157, 9281325, 10514445, 10644686, 12163696 and 1 more]; BHMT2 [PMID 9175157, 9281325, 10514445, 10644686, 12163696, 18230605]; HACD1 [PMID 8602861, 8661012, 10395894, 10721716, 15489334]; HACD2 [PMID 8602861, 8661012, 10395894, 10721716, 15489334]; MTR [PMID 2407589, 8968736, 8968737, 9013615, 9175157, 10514445 and 3 more]; SLC22A5 [PMID 10747860, 10891391, 10930503, 11325958]; SLC38A1 [PMID 10747860, 10891391, 10930503, 11325958]; SLC38A2 [PMID 10747860, 10891391, 10930503, 11325958]; SLC3A2 [PMID 11546643, 14770310, 18195088]; SLC43A1 [PMID 12930836, 14624363, 15659399]; SLC43A2 [PMID 12930836, 14624363, 15659399]; SLC6A14 [PMID 10747860, 10891391, 10930503, 11325958, 18195088]; SLC7A5 [PMID 14770309, 14770310]; SLC7A6 [PMID 11546643, 14770309, 14770310, 18195088]; SLC7A7 [PMID 11546643, 18195088].
MAT2B catalyses a step that precedes the step catalysed by ALDH1A3 [PMID 6884990, 12810727]; ALDH3A1 [PMID 6884990, 12810727]; ALDH3B1 [PMID 6884990, 12810727]; ALDH3B2 [PMID 6884990, 12810727]; AMD1 [PMID 2460457, 9175157, 10029540, 10514445, 10644686, 11583147 and 1 more]; ASMT [PMID 7989373, 8397829, 8574683, 9175157, 10514445, 10644686 and 2 more]; COMT [PMID 1847521, 6693904, 7057187, 7082642, 7703232, 8968737 and 10 more]; COMTD1 [PMID 7897657]; CYP27A1 [PMID 2403362]; GAMT [PMID 2001229, 8651275, 9175157, 10514445, 10644686, 12163696]; GNMT [PMID 9175157, 10514445, 10644686, 10843803, 11810299, 12163696 and 1 more]; HNMT [PMID 7943261, 8145732, 9175157, 10514445, 10644686, 11566133 and 2 more]; INMT [PMID 2897456, 3350800, 9175157, 10514445, 10552930, 10644686 and 1 more]; NNMT [PMID 8182091, 8575745, 9175157, 10514445, 10644686, 12163696 and 3 more]; PNMT [PMID 3372503, 9175157, 10514445, 10644686, 11900856, 12163696 and 1 more].
MAT2B controls consumption of L-methionine; selenomethionine.
MAT2B controls production of L-adenosylselenomethionine; S-adenosyl-L-methionine.
MAT2B is in a complex with MAT2A [PMID 14681455, 25075345].